Data on one enzyme class from the literature (BRENDA)
Reaction: citronellyl-CoA + FAD = cis-geranyl-CoA + FADH2
Substrates and products in Pseudomonas aeruginosa: citronellyl-CoA + 2,6-dichlorophenolindophenol -> cis-geranyl-CoA + reduced 2,6-dichlorophenolindophenol [Foerster-Fromme 2008]; no substrates: 5-methylhex-4-enoyl-CoA or isovaleryl-CoA [Foerster-Fromme 2008]; no substrates: octanoyl-CoA, 5-methylhex-4-enoyl-CoA or isovaleryl-CoA [Foerster-Fromme 2008]; octanoyl-CoA + 2,6-dichlorophenolindophenol -> cis-geranyl-CoA + reduced 2,6-dichlorophenolindophenol [Foerster-Fromme 2008]
Cofactors in Pseudomonas aeruginosa: FAD (purified and concentrated protein is yellow, and spectral analysis confirms the presence of FAD as cofactor) [Foerster-Fromme 2008]
KM in Pseudomonas aeruginosa: 0.0016 mM for citronellyl-CoA (pH 7.0, 30°C) [Foerster-Fromme 2008]; 0.018 mM for citronellyl-CoA (pH 7.0, 30°C) [Foerster-Fromme 2008]; 0.13 mM for octanoyl-CoA (pH 7.0, 30°C) [Foerster-Fromme 2008]
Variants in Pseudomonas aeruginosa: gene insertion mutant is not able to grow on citronellol, geraniol, citronellate, geranylate as sole carbon source [Foerster-Fromme 2008]; gene insertion mutant mutants grow slightly more slowly on citronellol and citronellate but show normal growth on geraniol and geranylate [Foerster-Fromme 2008]
Subunits in Pseudomonas aeruginosa: x * 41000, SDS-PAGE, x * 42000, calculated [Foerster-Fromme 2008]; x * 41000, SDS-PAGE, x * 42700, calculated [Foerster-Fromme 2008]
Molecular weight in Pseudomonas aeruginosa: 41000 Da (x * 41000, SDS-PAGE, x * 42000, calculated) [Foerster-Fromme 2008]; 41000 Da (x * 41000, SDS-PAGE, x * 42700, calculated) [Foerster-Fromme 2008]; 42000 Da (x * 41000, SDS-PAGE, x * 42000, calculated) [Foerster-Fromme 2008]; 42700 Da (x * 41000, SDS-PAGE, x * 42700, calculated) [Foerster-Fromme 2008]
Cloning in Pseudomonas aeruginosa: expression in Escherichia coli [Foerster-Fromme 2008]
Purification in Pseudomonas aeruginosa: recombinant protein [Foerster-Fromme 2008]

Enzyme: EC 1.3.99.B2: citronellyl-CoA dehydrogenase.
Class: Oxidoreductases > Acting on the CH-CH group of donors > With unknown physiological acceptors
Protein in Pseudomonas aeruginosa: atuD (Q9HZV8), PA1535 (Q9I3H8) (atuD (Q9HZV8): gene atud; specific expression in cells growing on acyclic terpenes, absent in isovalerate- or succinate-grown cells; PA1535 (Q9I3H8): gene PA1535, second citronellyl-CoA dehydrogenase, less specific; specific expression in cells growing on acyclic terpenes, absent in isovalerate- or succinate-grown cells) [Foerster-Fromme 2008]

References:
[Foerster-Fromme 2008] Foerster-Fromme, K.; Chattopadhyay, A.; Jendrossek, D. Biochemical characterization of AtuD from Pseudomonas aeruginosa, the first member of a new subgroup of acyl-CoA dehydrogenases with specificity for citronellyl-CoA (2008), Microbiology, 154, 789-796.